MNXR206274: reaction in the MetaNetX namespace

Reaction: Lysopc A C26:1 (Delta 5) (MNXM1560714) [side 1] = Lysopc A C26:1 (Delta 5) (MNXM1560714) [side 2]
Mass and charge balanced. Transport between compartments.
Compounds:
- Lysopc A C26:1 (Delta 5) (MNXM1560714; vmhM:pcholn261_hs), C34H69NO7P, charge 1, SMILES CCCCCCCCCCCCCCCCCCCCC=CCCCC(=O)OCC(O)COP(=O)(O)OCC[N+](C)(C)C

The same reaction in each source database:
- VMH PCHOLN261_HSte: Lysopc A C26:1 (Delta 5) [extracellular] => Lysopc A C26:1 (Delta 5) [cytosol]
